# HMGCR, 3-hydroxy-3-methylglutaryl-CoA reductase (Homo sapiens)

Lipid-related gene in the LIPID MAPS Proteome Database (LMP000206). Gene ID 3156. UniProt P04035.

Synonyms: LDLCQ3
Alternate names: 3-hydroxy-3-methylglutaryl-Coenzyme A reductase; HMG-CoA reductase; hydroxymethylglutaryl-CoA reductase; 3-hydroxy-3-methylglutaryl CoA reductase (NADPH)
Map Location: 5q13.3-q14
EC Number: 1.1.1.34
Summary: HMG-CoA reductase is the rate-limiting enzyme for cholesterol synthesis and is regulated via a negative feedback mechanism mediated by sterols and non-sterol metabolites derived from mevalonate, the product of the reaction catalyzed by reductase. Normally in mammalian cells this enzyme is suppressed by cholesterol derived from the internalization and degradation of low density lipoprotein (LDL) via the LDL receptor. Competitive inhibitors of the reductase induce the expression of LDL receptors in the liver, which in turn increases the catabolism of plasma LDL and lowers the plasma concentration of cholesterol, an important determinant of atherosclerosis. Alternatively spliced transcript variants encoding different isoforms have been found for this gene. [provided by RefSeq, Aug 2008]
Catalytic Activity: (R)-mevalonate + CoA + 2 NADP(+) = (S)-3- hydroxy-3-methylglutaryl-CoA + 2 NADPH. {ECO
Enzyme Regulation: Regulated by a negative feedback mechanism through sterols and non-sterol metabolites derived from mevalonate. Inhibited by statins, a class of hypolipidemic agents used as pharmaceuticals to lower cholesterol levels in individuals at risk from cardiovascular disease due to hypercholesterolemia. Inhibition of HMGCR in the liver stimulates the LDL-receptors, which results in an increased clearance of LDL from the bloodstream and a decrease in blood cholesterol levels. The first results can be seen after one week of statin use and the effect is maximal after four to six weeks.
Function: Transmembrane glycoprotein that is the rate-limiting enzyme in cholesterol biosynthesis as well as in the biosynthesis of nonsterol isoprenoids that are essential for normal cell function including ubiquinone and geranylgeranyl proteins.
Pathway: Metabolic intermediate biosynthesis; (R)-mevalonate biosynthesis; (R)-mevalonate from acetyl-CoA
Ptm: N-glycosylated. Deglycosylated by NGLY1 on release from the endoplasmic reticulum (ER) in a sterol-mediated manner.
Ptm: Undergoes sterol-mediated ubiquitination and ER-association degradation (ERAD). Accumulation of sterols in the endoplasmic reticulum (ER) membrane, triggers binding of the reductase to the ER membrane protein INSIG1. This INSIG1 binding leads to the recruitment of the ubiquitin ligase, AMFR/gp78, initiating ubiquitination of the reductase. The ubiquitinated reductase is then extracted from the ER membrane and delivered to cytosolic 26S proteosomes by a mechanism probably mediated by the ATPase Valosin-containing protein VCP/p97. Lys-248 is the main site of ubiquitination. Ubiquitination is enhanced by the presence of a geranylgeranylated protein. {ECO
Similarity: Belongs to the HMG-CoA reductase family.
Similarity: Contains 1 SSD (sterol-sensing) domain.
Subcellular Location: Endoplasmic reticulum membrane; Multi-pass membrane protein.
Subunit: Homodimer. Interacts (via its SSD) with INSIG1; the interaction, accelerated by sterols, leads to the recruitment of HMGCR to AMFR/gp78 for its ubiquitination by the sterol-mediated ERAD pathway. Interacts with UBIAD1. {ECO
KEGG pathways: AMPK signaling pathway
GO function: NADPH binding (IDA); coenzyme binding (IDA); hydroxymethylglutaryl-CoA reductase (NADPH) activity (IEA); hydroxymethylglutaryl-CoA reductase activity (IDA)
GO process: aging (IEA); cellular lipid metabolic process (TAS); cholesterol biosynthetic process (TAS); coenzyme A metabolic process (IEA); isoprenoid biosynthetic process (IEA); myoblast differentiation (IEA); negative regulation of MAP kinase activity (IEA); negative regulation of insulin secretion involved in cellular response to glucose stimulus (IEA); negative regulation of striated muscle cell apoptotic process (IEA); negative regulation of vasodilation (IEA); negative regulation of wound healing (IEA); positive regulation of ERK1 and ERK2 cascade (IEA); positive regulation of cardiac muscle cell apoptotic process (IEA); positive regulation of skeletal muscle tissue development (IEA); positive regulation of smooth muscle cell proliferation (IEA); positive regulation of stress-activated MAPK cascade (IEA); protein tetramerization (IDA); response to ethanol (IEA); response to nutrient (IEA); small molecule metabolic process (TAS); ubiquinone metabolic process (IEA); visual learning (IEA)
GO component: endoplasmic reticulum (IDA); endoplasmic reticulum membrane (TAS); integral component of membrane (IEA); peroxisomal membrane (IDA)
Domains: Hydroxymethylglutaryl-CoA reductase, N-terminal; Hydroxymethylglutaryl-CoA reductase, class I/II; Hydroxymethylglutaryl-CoA reductase, class I/II, NAD/NADP-binding domain; Hydroxymethylglutaryl-CoA reductase, class I/II, catalytic domain; Hydroxymethylglutaryl-CoA reductase, class I/II, conserved site; Hydroxymethylglutaryl-CoA reductase, class I/II, substrate-binding domain; Hydroxymethylglutaryl-CoA reductase, eukaryotic/arcaheal type; Hydroxymethylglutaryl-CoA reductase, metazoan; Sterol-sensing domain